# FMN
Organism: Homo sapiens
Source: UniProt keyword, keyword

Members (21):
- DHODH, DPYD, DUS1L, DUS2, DUS3L, DUS4L, FLAD1, HAO1, HAO2, IYD, MMACHC, MTRR, NDOR1, NDUFV1, NOS1, NOS2, NOS3, PNPO, POR, PPCDC, RFK